Curated chemical-gene interactions, Comparative Toxicogenomics Database
Organism: Canis lupus familiaris

The compound results in increased expression of mRNA:
- HSP70 (PMID 32899721)

Interactions in context:
- HSP70 protein affects the reaction [the compound inhibits the reaction [Lipopolysaccharides results in increased expression of IL1B mRNA]] (PMID 32899721)
- HSP70 protein affects the reaction [the compound inhibits the reaction [Lipopolysaccharides results in increased expression of IL6 mRNA]] (PMID 32899721)
- HSP70 protein affects the reaction [the compound inhibits the reaction [Lipopolysaccharides results in increased expression of TNF mRNA]] (PMID 32899721)
- HSP70 protein affects the reaction [the compound inhibits the reaction [Lipopolysaccharides results in increased phosphorylation of RELA protein]] (PMID 32899721)
- the compound affects the reaction [Lipopolysaccharides results in increased expression of IL1B mRNA] (PMID 32899721)
- the compound inhibits the reaction [Lipopolysaccharides results in increased expression of IL6 mRNA] (PMID 32899721)
- the compound inhibits the reaction [Lipopolysaccharides results in increased phosphorylation of RELA protein] (PMID 32899721)
- the compound inhibits the reaction [Lipopolysaccharides results in increased expression of TNF mRNA] (PMID 32899721)

Compound: arsenite (MeSH C015001)
